iSFV_1184: Tryptophan metabolism
Organism: Shigella flexneri 5 str. 8401
1 reaction and 1 gene.

1. Tryptophan transaminase (TRPTA), EC 2.6.1.27
   2-Oxoglutarate + L-Tryptophan <-> L-Glutamate + Indolepyruvate C11H8NO3  (cytosol)
   Genes: tyrB [SFV_4159]
   Rhea 14095, 14094; KEGG R00684; MetaNetX MNXR104947